GCase, alpha-subunit (biotin-containing) putative short chain dehydrogenase involved in catabolism of citronellol; putative short chain dehydrogenase involved in catabolism of citronellol (atuG, PA2892)

Organism: Pseudomonas aeruginosa PAO1
Location: Cytoplasmic
General function: metabolic process
Specific function: oxidoreductase activity

Gene Ontology
Function: oxidoreductase activity
Process: metabolic process